A logical model (Severe acute respiratory syndrome coronavirus 2)


Species
- ACE2:SPIKE complex_complex_epithelial cell: symbol csa430; levels 0-1
- Nucleocapsid_complex_SARS-CoV-2 virion: symbol csa357; levels 0-1; GO:0019013
- Nucleocapsid_complex_SARS-CoV-2 virion: symbol csa365; levels 0-1; fixed; GO:0019013
- ACE2:SPIKE complex_complex_epithelial cell: symbol csa368; levels 0-1
- Nucleocapsid_complex_epithelial cell: symbol csa369; levels 0-1; GO:0019013
- Nucleocapsid_complex_SARS-CoV-2 virion: symbol csa374; levels 0-1; fixed; GO:0019013
- Replication transcription complex:N oligomer_complex: symbol csa398; levels 0-1
- Nucleocapsid_complex_SARS-CoV-2 virion: symbol csa387; levels 0-1; GO:0019013
- Nucleocapsid_complex_SARS-CoV-2 virion: symbol csa389; levels 0-1; GO:0019013
- Nucleocapsid_complex_SARS-CoV-2 virion: symbol csa391; levels 0-1; GO:0019013
- Nucleocapsid_complex_endoplasmic reticulum-Golgi intermediate compartment: symbol csa397; levels 0-1; GO:0019013
- Replication transcription complex_complex_double membrane vesicle viral factory: symbol csa410; levels 0-1
- Host translation complex_complex_epithelial cell: symbol csa427; levels 0-1; fixed; GO:0070992
- Host translation complex_complex_rough endoplasmic reticulum: symbol csa428; levels 0-1; fixed; GO:0070992
- Host translation complex_complex_epithelial cell: symbol csa429; levels 0-1; fixed; GO:0070992
- ACE2:SPIKE complex_complex_SARS-CoV-2 virion: symbol csa431; levels 0-1; fixed
- Double-membrane vesicle_complex: symbol csa438; levels 0-1; GO:0039718
- Endoplasmic reticulum_complex: symbol csa439; levels 0-1; fixed; GO:0005783
- Replication transcription complex_complex_double membrane vesicle viral factory: symbol csa440; levels 0-1
- S1:NRP1 complex_complex: symbol csa441; levels 0-1
- ACE2_epithelial cell: symbol sa1462; levels 0-1; fixed
- S1_endosome: symbol sa1516; levels 0-1; InterPro IPR002551
- CTSB: symbol sa1524; levels 0-1; fixed
- CTSL: symbol sa1525; levels 0-1; fixed
- TMPRSS2: symbol sa1537; levels 0-1; fixed
- S1_default_compartment: symbol sa1539; levels 0-1; InterPro IPR002551
- Camostat mesylate_drug: symbol sa1544; levels 0-1; fixed; PubChem 2536
- ACE2_epithelial cell: symbol sa1545; levels 0-1; fixed
- S2_epithelial cell: symbol sa1601; levels 0-1; InterPro IPR002552
- (+)ss gRNA_rna: symbol sa1675; levels 0-1; refseq NC_045512
- N_epithelial cell: symbol sa1685; levels 0-1; UniProt P0DTC9 N
- M_rough endoplasmic reticulum: symbol sa1686; levels 0-1; UniProt P0DTC5
- E_rough endoplasmic reticulum: symbol sa1687; levels 0-1; UniProt P0DTC4 E
- S_rough endoplasmic reticulum: symbol sa1688; levels 0-1; UniProt P0DTC2 S
- pp1a: symbol sa1789; levels 0-1; UniProt P0DTC1
- pp1ab: symbol sa1790; levels 0-1; UniProt P0DTD1 rep
- M_SARS-CoV-2 virion: symbol sa1857; levels 0-1; UniProt P0DTC5
- E_SARS-CoV-2 virion: symbol sa1858; levels 0-1; UniProt P0DTC4 E
- S_SARS-CoV-2 virion: symbol sa1859; levels 0-1; UniProt P0DTC2 S
- Orf3a_rough endoplasmic reticulum: symbol sa1873; levels 0-1; UniProt P0DTC3
- Orf6_rough endoplasmic reticulum: symbol sa1874; levels 0-1; UniProt P0DTC6
- Orf7a_rough endoplasmic reticulum: symbol sa1875; levels 0-1; UniProt P0DTC7
- Orf7b_rough endoplasmic reticulum: symbol sa1876; levels 0-1; UniProt P0DTD8
- Orf14_rough endoplasmic reticulum: symbol sa1877; levels 0-1; UniProt P0DTD3
- Orf9b_rough endoplasmic reticulum: symbol sa1878; levels 0-1; UniProt P0DTD2
- Orf8_rough endoplasmic reticulum: symbol sa1879; levels 0-1; UniProt P0DTC8
- N_epithelial cell: symbol sa1887; levels 0-1; UniProt P0DTC9 N
- M_endoplasmic reticulum-Golgi intermediate compartment: symbol sa1891; levels 0-1; UniProt P0DTC5
- E_endoplasmic reticulum-Golgi intermediate compartment: symbol sa1892; levels 0-1; UniProt P0DTC4 E
- S_endoplasmic reticulum-Golgi intermediate compartment: symbol sa1893; levels 0-1; UniProt P0DTC2 S
- FURIN: symbol sa1921; levels 0-1; fixed
- N (+)ss sgmRNA_rna: symbol sa1962; levels 0-1; GeneID 43740575
- Orf7a_SARS-CoV-2 virion: symbol sa1986; levels 0-1; UniProt P0DTC7
- E_SARS-CoV-2 virion: symbol sa2023; levels 0-1; fixed; UniProt P0DTC4 E
- Orf7a_SARS-CoV-2 virion: symbol sa2025; levels 0-1; fixed; UniProt P0DTC7
- S2_epithelial cell: symbol sa2063; levels 0-1; InterPro IPR002552
- E_epithelial cell: symbol sa2065; levels 0-1; UniProt P0DTC4 E
- M_epithelial cell: symbol sa2066; levels 0-1; UniProt P0DTC5
- Orf7a_epithelial cell: symbol sa2067; levels 0-1; UniProt P0DTC7
- Orf7a (+)ss sgmRNA_rna: symbol sa2105; levels 0-1
- Orf7b (+)ss sgmRNA_rna: symbol sa2106; levels 0-1
- Orf8 (+)ss sgmRNA_rna: symbol sa2107; levels 0-1
- Orf9b (+)ss sgmRNA_rna: symbol sa2109; levels 0-1
- Orf14 (+)ss sgmRNA_rna: symbol sa2110; levels 0-1
- E (+)ss sgmRNA_rna: symbol sa2111; levels 0-1
- S (+)ss sgmRNA_rna: symbol sa2112; levels 0-1
- M (+)ss sgmRNA_rna: symbol sa2113; levels 0-1
- Orf7a_endosome: symbol sa2114; levels 0-1; UniProt P0DTC7
- M_endosome: symbol sa2116; levels 0-1; UniProt P0DTC5
- E_endosome: symbol sa2115; levels 0-1; UniProt P0DTC4 E
- S2_SARS-CoV-2 virion: symbol sa2052; levels 0-1; InterPro IPR002552
- S2_SARS-CoV-2 virion: symbol sa2188; levels 0-1; InterPro IPR002552
- Nsp12: symbol sa2197; levels 0-1
- Nsp13: symbol sa2198; levels 0-1
- Nsp16: symbol sa2199; levels 0-1
- Nsp10: symbol sa2200; levels 0-1
- Nsp9: symbol sa2201; levels 0-1
- Nsp8: symbol sa2202; levels 0-1
- Nsp7: symbol sa2203; levels 0-1
- Nsp6: symbol sa2204; levels 0-1
- Nsp15: symbol sa2205; levels 0-1
- Nsp14: symbol sa2206; levels 0-1
- pp1a Nsp3-11_endoplasmic reticulum: symbol sa2220; levels 0-1; UniProt P0DTC1
- pp1ab Nsp3-16_endoplasmic reticulum: symbol sa2221; levels 0-1; UniProt P0DTD1 rep
- pp1a Nsp6-11: symbol sa2224; levels 0-1; UniProt P0DTC1
- Nsp3: symbol sa2222; levels 0-1
- Nsp4: symbol sa2228; levels 0-1
- pp1ab nsp6-16: symbol sa2229; levels 0-1; UniProt P0DTD1 rep
- Host translation_phenotype: symbol sa2237; levels 0-1; GO:0006412
- ACE2_epithelial cell: symbol sa2238; levels 0-1
- ACE2_default_compartment: symbol sa2239; levels 0-1
- pp1a Nsp3-11_endoplasmic reticulum: symbol sa2240; levels 0-1; UniProt P0DTD1 rep
- Nsp5: symbol sa2241; levels 0-1
- Nsp3-4: symbol sa2242; levels 0-1
- Nsp3-4_glycosylated: symbol sa2243; levels 0-1
- pp1ab Nsp3-16_endoplasmic reticulum: symbol sa2244; levels 0-1; UniProt P0DTD1 rep
- Orf7a_endoplasmic reticulum-Golgi intermediate compartment: symbol sa2245; levels 0-1; UniProt P0DTC7
- Orf6_endoplasmic reticulum-Golgi intermediate compartment: symbol sa2246; levels 0-1; UniProt P0DTC6
- Orf3a_endoplasmic reticulum-Golgi intermediate compartment: symbol sa2247; levels 0-1; UniProt P0DTC3
- Orf8_endoplasmic reticulum-Golgi intermediate compartment: symbol sa2248; levels 0-1; UniProt P0DTC8
- Orf9b_endoplasmic reticulum-Golgi intermediate compartment: symbol sa2249; levels 0-1; UniProt P0DTD2
- Orf14_endoplasmic reticulum-Golgi intermediate compartment: symbol sa2250; levels 0-1; UniProt P0DTD3
- Orf7b_endoplasmic reticulum-Golgi intermediate compartment: symbol sa2251; levels 0-1; UniProt P0DTD8
- Orf6  (+)ss sgmRNA_rna: symbol sa2108; levels 0-1
- Orf3a (+)ss sgmRNA_rna: symbol sa2104; levels 0-1
- cellular response to exogenous dsRNA_phenotype: symbol sa2291; levels 0-1; GO:0071360
- M (-)ss sgmRNA_rna_double membrane vesicle viral factory: symbol sa2292; levels 0-1
- E (-)ss sgmRNA_rna_double membrane vesicle viral factory: symbol sa2294; levels 0-1
- S (-)ss sgmRNA_rna_double membrane vesicle viral factory: symbol sa2295; levels 0-1
- Orf7a (-)ss sgmRNA_rna_double membrane vesicle viral factory: symbol sa2296; levels 0-1
- Orf6 (-)ss sgmRNA_rna_double membrane vesicle viral factory: symbol sa2297; levels 0-1
- Orf3a (-)ss sgmRNA_rna_double membrane vesicle viral factory: symbol sa2298; levels 0-1
- Orf8 (-)ss sgmRNA_rna_double membrane vesicle viral factory: symbol sa2299; levels 0-1
- Orf9b (-)ss sgmRNA_rna_double membrane vesicle viral factory: symbol sa2300; levels 0-1
- Orf14 (-)ss sgmRNA_rna_double membrane vesicle viral factory: symbol sa2301; levels 0-1
- Orf7b (-)ss sgmRNA_rna_double membrane vesicle viral factory: symbol sa2302; levels 0-1
- (-)ss gRNA_rna_double membrane vesicle viral factory: symbol sa2314; levels 0-1; refseq NC_045512
- Orf7b (-)ss sgmRNA_rna_epithelial cell: symbol sa2318; levels 0-1
- Orf14 (-)ss sgmRNA_rna_epithelial cell: symbol sa2319; levels 0-1
- Orf9b (-)ss sgmRNA_rna_epithelial cell: symbol sa2320; levels 0-1
- Orf8 (-)ss sgmRNA_rna_epithelial cell: symbol sa2321; levels 0-1
- Orf3a (-)ss sgmRNA_rna_epithelial cell: symbol sa2322; levels 0-1
- Orf6 (-)ss sgmRNA_rna_epithelial cell: symbol sa2323; levels 0-1
- Orf7a (-)ss sgmRNA_rna_epithelial cell: symbol sa2324; levels 0-1
- S (-)ss sgmRNA_rna_epithelial cell: symbol sa2325; levels 0-1
- E (-)ss sgmRNA_rna_epithelial cell: symbol sa2326; levels 0-1; GeneID 43740570
- M (-)ss sgmRNA_rna_epithelial cell: symbol sa2327; levels 0-1; GeneID 43740571
- ds gRNA_rna: symbol sa2342; levels 0-1; refseq NC_045512
- M ds sgmRNA_rna: symbol sa2343; levels 0-1
- E ds sgmRNA_rna: symbol sa2344; levels 0-1
- S ds sgmRNA_rna: symbol sa2345; levels 0-1
- Orf7a ds sgmRNA_rna: symbol sa2346; levels 0-1
- Orf6 ds sgmRNA_rna: symbol sa2347; levels 0-1
- Orf3a ds sgmRNA_rna: symbol sa2348; levels 0-1
- Orf8 ds sgmRNA_rna: symbol sa2349; levels 0-1
- Orf9b ds sgmRNA_rna: symbol sa2350; levels 0-1
- Orf14 ds sgmRNA_rna: symbol sa2351; levels 0-1
- Orf7b ds sgmRNA_rna: symbol sa2352; levels 0-1
- N ds sgmRNA_rna: symbol sa2354; levels 0-1
- N (-)ss sgmRNA_rna: symbol sa2355; levels 0-1
- Nsp1: symbol sa2216; levels 0-1
- Nsp2: symbol sa2217; levels 0-1
- Nsp11: symbol sa2364; levels 0-1
- N  (-)ss sgmRNA_rna: symbol sa2353; levels 0-1; GeneID 43740575
- (-)ss gRNA_rna_epithelial cell: symbol sa2328; levels 0-1; refseq NC_045512
- Heparan sulfate_simple_molecule: symbol sa2369; levels 0-1; fixed; CHEBI:28815
- NRP1: symbol sa2371; levels 0-1; fixed
- cholesterol_simple_molecule: symbol sa2372; levels 0-1; fixed; CHEBI:16113

Logical rules
- ACE2:SPIKE complex_complex_epithelial cell (csa430): level 1 if sa1462 = 1 and sa1859 = 1 and sa1859 = 1 and sa2369 = 1; otherwise 0
   inputs: ACE2_epithelial cell (sa1462) (activates), S_SARS-CoV-2 virion (activates), Heparan sulfate_simple_molecule (activates)
   PMID 32142651, PMID 32094589, PMID 32970989
- Nucleocapsid_complex_SARS-CoV-2 virion (csa357): level 1 if csa430 = 1; otherwise 0
   inputs: ACE2:SPIKE complex_complex_epithelial cell (csa430) (activates)
   PMID 32142651, PMID 32094589
- ACE2:SPIKE complex_complex_epithelial cell (csa368): level 1 if sa1545 = 1 and sa1859 = 1 and sa1859 = 1 and sa2369 = 1; otherwise 0
   inputs: ACE2_epithelial cell (sa1545) (activates), S_SARS-CoV-2 virion (activates), Heparan sulfate_simple_molecule (activates)
   PMID 32142651, PMID 32094589, PMID 32155444, PMID 32970989
- Nucleocapsid_complex_epithelial cell: level 1 if (sa1601 = 1 or sa2372 = 1 or csa441 = 1) and csa374 = 1 and sa2023 = 1 and sa2025 = 1 and sa1857 = 1 or csa365 = 1 and sa1858 = 1 and sa1986 = 1 and sa1857 = 1 and sa2052 = 1; otherwise 0
   inputs: Nucleocapsid_complex_SARS-CoV-2 virion (csa374) (activates), E_SARS-CoV-2 virion (sa2023) (activates), Orf7a_SARS-CoV-2 virion (sa2025) (activates), M_SARS-CoV-2 virion (activates), S2_epithelial cell (sa1601) (activates), cholesterol_simple_molecule (activates), S1:NRP1 complex_complex (activates), Nucleocapsid_complex_SARS-CoV-2 virion (csa365) (activates), E_SARS-CoV-2 virion (sa1858) (activates), Orf7a_SARS-CoV-2 virion (sa1986) (activates), S2_SARS-CoV-2 virion (sa2052) (activates)
   PMID 32142651, PMID 32094589, PMID 32047258, PMID 32944968, PMID 32142651, PMID 32047258
- Replication transcription complex:N oligomer_complex: level 1 if sa1887 = 1 or csa410 = 1; otherwise 0
   inputs: N_epithelial cell (sa1887) (activates), Replication transcription complex_complex_double membrane vesicle viral factory (csa410) (activates)
   PMID 28720894
- Nucleocapsid_complex_SARS-CoV-2 virion (csa387): level 1 if csa389 = 1; otherwise 0
   inputs: Nucleocapsid_complex_SARS-CoV-2 virion (csa389) (activates)
   PMID 31226023
- Nucleocapsid_complex_SARS-CoV-2 virion (csa389): level 1 if csa391 = 1; otherwise 0
   inputs: Nucleocapsid_complex_SARS-CoV-2 virion (csa391) (activates)
   PMID 31226023
- Nucleocapsid_complex_SARS-CoV-2 virion (csa391): level 1 if csa397 = 1; otherwise 0
   inputs: Nucleocapsid_complex_endoplasmic reticulum-Golgi intermediate compartment (activates)
   PMID 31226023
- Nucleocapsid_complex_endoplasmic reticulum-Golgi intermediate compartment: level 1 if csa398 = 1 and sa1675 = 1; otherwise 0
   inputs: Replication transcription complex:N oligomer_complex (activates), (+)ss gRNA_rna (activates)
   PMID 28720894
- Replication transcription complex_complex_double membrane vesicle viral factory (csa410): level 1 if sa2200 = 1 and sa2199 = 1 and sa2205 = 1 and sa2206 = 1 and sa2198 = 1 and sa2197 = 1 and sa2201 = 1 and sa2202 = 1 and sa2203 = 1 and sa2204 = 1 and sa2222 = 1 and sa2228 = 1 and sa2217 = 1 and sa2204 = 1 and sa2203 = 1 and sa2202 = 1 and sa2201 = 1 and sa2200 = 1 and sa2217 = 1 or csa440 = 1; otherwise 0
   inputs: Nsp10 (activates), Nsp16 (activates), Nsp15 (activates), Nsp14 (activates), Nsp13 (activates), Nsp12 (activates), Nsp9 (activates), Nsp8 (activates), Nsp7 (activates), Nsp6 (activates), Nsp3 (activates), Nsp4 (activates), Nsp2 (activates), Replication transcription complex_complex_double membrane vesicle viral factory (csa440) (activates)
   PMID 11907209, PMID 30632963
- Double-membrane vesicle_complex: level 1 if (sa2228 = 1 or sa2222 = 1 or sa2204 = 1 or sa2204 = 1) and csa439 = 1; otherwise 0
   inputs: Endoplasmic reticulum_complex (activates), Nsp4 (activates), Nsp3 (activates), Nsp6 (activates)
   PMID 23943763
- Replication transcription complex_complex_double membrane vesicle viral factory (csa440): level 1 if csa398 = 1 and sa1675 = 1; otherwise 0
   inputs: Replication transcription complex:N oligomer_complex (activates), (+)ss gRNA_rna (activates)
   PMID 28720894
- S1:NRP1 complex_complex: level 1 if sa1539 = 1 and sa2371 = 1; otherwise 0
   inputs: S1_default_compartment (activates), NRP1 (activates)
   PMID 33082293, PMID 33082294
- S1_endosome: level 1 if (sa1524 = 1 or sa1525 = 1) and csa431 = 1; otherwise 0
   inputs: ACE2:SPIKE complex_complex_SARS-CoV-2 virion (activates), CTSB (activates), CTSL (activates)
   PMID 32142651
- S1_default_compartment: level 1 if (sa1921 = 1 or sa1537 = 1) and csa368 = 1 and sa1544 = 0; otherwise 0
   inputs: ACE2:SPIKE complex_complex_epithelial cell (csa368) (activates), FURIN (activates), TMPRSS2 (activates), Camostat mesylate_drug (inhibits)
   PMID 32142651, PMID 32362314
- S2_epithelial cell (sa1601): level 1 if sa2063 = 1; otherwise 0
   inputs: S2_epithelial cell (sa2063) (activates)
   PMID 32047258
- (+)ss gRNA_rna: level 1 if csa369 = 1 or sa2342 = 1; otherwise 0
   inputs: Nucleocapsid_complex_epithelial cell (activates), ds gRNA_rna (activates)
   PMID 31226023
   SARS-CoV-2 (+)gRNA: NC_045512.2 N: P0DTC9
- N_epithelial cell (sa1685): level 1 if sa1962 = 1 and csa429 = 1 or csa369 = 1; otherwise 0
   inputs: N (+)ss sgmRNA_rna (activates), Host translation complex_complex_epithelial cell (csa429) (activates), Nucleocapsid_complex_epithelial cell (activates)
   PMID 31226023
   SARS-CoV-2 (+)gRNA: NC_045512.2 N: P0DTC9
- M_rough endoplasmic reticulum: level 1 if sa2113 = 1 and csa428 = 1; otherwise 0
   inputs: M (+)ss sgmRNA_rna (activates), Host translation complex_complex_rough endoplasmic reticulum (activates)
   PMID 31226023, PMID 27712623
- E_rough endoplasmic reticulum: level 1 if sa2111 = 1 and csa428 = 1; otherwise 0
   inputs: E (+)ss sgmRNA_rna (activates), Host translation complex_complex_rough endoplasmic reticulum (activates)
   PMID 31226023, PMID 27712623
- S_rough endoplasmic reticulum: level 1 if sa2112 = 1 and csa428 = 1; otherwise 0
   inputs: S (+)ss sgmRNA_rna (activates), Host translation complex_complex_rough endoplasmic reticulum (activates)
   PMID 31226023, PMID 27712623
- pp1a: level 1 if sa1675 = 1 and csa427 = 1; otherwise 0
   inputs: (+)ss gRNA_rna (activates), Host translation complex_complex_epithelial cell (csa427) (activates)
   PMID 31226023, PMID 27712623
- pp1ab: level 1 if sa1675 = 1 and csa427 = 1; otherwise 0
   inputs: (+)ss gRNA_rna (activates), Host translation complex_complex_epithelial cell (csa427) (activates)
   PMID 31226023, PMID 27712623
- M_SARS-CoV-2 virion: level 1 if sa1891 = 1; otherwise 0
   inputs: M_endoplasmic reticulum-Golgi intermediate compartment (activates)
   PMID 31226023
- E_SARS-CoV-2 virion (sa1858): level 1 if sa1892 = 1; otherwise 0
   inputs: E_endoplasmic reticulum-Golgi intermediate compartment (activates)
   PMID 31226023
- S_SARS-CoV-2 virion: level 1 if sa1893 = 1; otherwise 0
   inputs: S_endoplasmic reticulum-Golgi intermediate compartment (activates)
   PMID 31226023
- Orf3a_rough endoplasmic reticulum: level 1 if sa2104 = 1 and csa428 = 1; otherwise 0
   inputs: Orf3a (+)ss sgmRNA_rna (activates), Host translation complex_complex_rough endoplasmic reticulum (activates)
   PMID 31226023, PMID 27712623
- Orf6_rough endoplasmic reticulum: level 1 if sa2108 = 1 and csa428 = 1; otherwise 0
   inputs: Orf6  (+)ss sgmRNA_rna (activates), Host translation complex_complex_rough endoplasmic reticulum (activates)
   PMID 31226023, PMID 27712623
- Orf7a_rough endoplasmic reticulum: level 1 if sa2105 = 1 and csa428 = 1; otherwise 0
   inputs: Orf7a (+)ss sgmRNA_rna (activates), Host translation complex_complex_rough endoplasmic reticulum (activates)
   PMID 31226023, PMID 27712623
- Orf7b_rough endoplasmic reticulum: level 1 if sa2106 = 1 and csa428 = 1; otherwise 0
   inputs: Orf7b (+)ss sgmRNA_rna (activates), Host translation complex_complex_rough endoplasmic reticulum (activates)
   PMID 31226023, PMID 27712623
- Orf14_rough endoplasmic reticulum: level 1 if sa2110 = 1 and csa428 = 1; otherwise 0
   inputs: Orf14 (+)ss sgmRNA_rna (activates), Host translation complex_complex_rough endoplasmic reticulum (activates)
   PMID 31226023, PMID 27712623
- Orf9b_rough endoplasmic reticulum: level 1 if sa2109 = 1 and csa428 = 1; otherwise 0
   inputs: Orf9b (+)ss sgmRNA_rna (activates), Host translation complex_complex_rough endoplasmic reticulum (activates)
   PMID 31226023, PMID 27712623
- Orf8_rough endoplasmic reticulum: level 1 if sa2107 = 1 and csa428 = 1; otherwise 0
   inputs: Orf8 (+)ss sgmRNA_rna (activates), Host translation complex_complex_rough endoplasmic reticulum (activates)
   PMID 31226023, PMID 27712623

This is source (SBML model, repository sybila/biodivine-boolean-models).

Organism: Severe acute respiratory syndrome coronavirus 2 (part 1 of 2)